Organism: Mus musculus
Source: miRTarBase
Content: experimentally tested microRNA to target interactions; genes are those of the organism named

Weak evidence from HITS-CLIP聽, PMID 24038734 (2):
- Cd59a (CD59a antigen)
- Ints2 (integrator complex subunit 2)

microRNA: hsa-miR-4670-3p
